Curated chemical-gene interactions, Comparative Toxicogenomics Database (part 29 of 110)
Organism: Homo sapiens

- [NOG protein co-treated with Valproic Acid co-treated with the compound co-treated with 4-(5-benzo(1,3)dioxol-5-yl-4-pyridin-2-yl-1H-imidazol-2-yl)benzamide] results in increased expression of ENOX1 mRNA (PMID 27188386)
- [NOG protein co-treated with Phenylmercuric Acetate co-treated with the compound co-treated with 4-(5-benzo(1,3)dioxol-5-yl-4-pyridin-2-yl-1H-imidazol-2-yl)benzamide] results in increased expression of ENPEP mRNA (PMID 27188386)
- [NOG protein co-treated with trichostatin A co-treated with the compound co-treated with 4-(5-benzo(1,3)dioxol-5-yl-4-pyridin-2-yl-1H-imidazol-2-yl)benzamide] results in increased expression of ENPEP mRNA (PMID 27188386)
- [NOG protein co-treated with Valproic Acid co-treated with the compound co-treated with 4-(5-benzo(1,3)dioxol-5-yl-4-pyridin-2-yl-1H-imidazol-2-yl)benzamide] results in increased expression of ENPP1 mRNA (PMID 27188386)
- [NOG protein co-treated with Vorinostat co-treated with the compound co-treated with 4-(5-benzo(1,3)dioxol-5-yl-4-pyridin-2-yl-1H-imidazol-2-yl)benzamide] results in increased expression of ENPP1 mRNA (PMID 27188386)
- [NOG protein co-treated with Panobinostat co-treated with the compound co-treated with 4-(5-benzo(1,3)dioxol-5-yl-4-pyridin-2-yl-1H-imidazol-2-yl)benzamide] results in increased expression of ENPP2 mRNA (PMID 27188386)
- [NOG protein co-treated with trichostatin A co-treated with the compound co-treated with 4-(5-benzo(1,3)dioxol-5-yl-4-pyridin-2-yl-1H-imidazol-2-yl)benzamide] results in increased expression of ENPP2 mRNA (PMID 27188386)
- [NOG protein co-treated with Valproic Acid co-treated with the compound co-treated with 4-(5-benzo(1,3)dioxol-5-yl-4-pyridin-2-yl-1H-imidazol-2-yl)benzamide] results in increased expression of ENPP2 mRNA (PMID 27188386)
- [NOG protein co-treated with Phenylmercuric Acetate co-treated with the compound co-treated with 4-(5-benzo(1,3)dioxol-5-yl-4-pyridin-2-yl-1H-imidazol-2-yl)benzamide] results in decreased expression of ENPP4 mRNA (PMID 27188386)
- [NOG protein co-treated with trichostatin A co-treated with the compound co-treated with 4-(5-benzo(1,3)dioxol-5-yl-4-pyridin-2-yl-1H-imidazol-2-yl)benzamide] results in decreased expression of ENPP4 mRNA (PMID 27188386)
- [NOG protein co-treated with Phenylmercuric Acetate co-treated with the compound co-treated with 4-(5-benzo(1,3)dioxol-5-yl-4-pyridin-2-yl-1H-imidazol-2-yl)benzamide] results in decreased expression of ENPP5 mRNA (PMID 27188386)
- [NOG protein co-treated with mercuric bromide co-treated with the compound co-treated with 4-(5-benzo(1,3)dioxol-5-yl-4-pyridin-2-yl-1H-imidazol-2-yl)benzamide] results in increased expression of ENSA mRNA (PMID 27188386)
- [NOG protein co-treated with Phenylmercuric Acetate co-treated with the compound co-treated with 4-(5-benzo(1,3)dioxol-5-yl-4-pyridin-2-yl-1H-imidazol-2-yl)benzamide] results in increased expression of ENSA mRNA (PMID 27188386)
- [NOG protein co-treated with Valproic Acid co-treated with the compound co-treated with 4-(5-benzo(1,3)dioxol-5-yl-4-pyridin-2-yl-1H-imidazol-2-yl)benzamide] results in increased expression of ENSA mRNA (PMID 27188386)
- [NOG protein co-treated with entinostat co-treated with the compound co-treated with 4-(5-benzo(1,3)dioxol-5-yl-4-pyridin-2-yl-1H-imidazol-2-yl)benzamide] results in increased expression of ENTPD1 mRNA (PMID 27188386)
- [NOG protein co-treated with Valproic Acid co-treated with the compound co-treated with 4-(5-benzo(1,3)dioxol-5-yl-4-pyridin-2-yl-1H-imidazol-2-yl)benzamide] results in decreased expression of ENTPD3-AS1 mRNA (PMID 27188386)
- [NOG protein co-treated with trichostatin A co-treated with the compound co-treated with 4-(5-benzo(1,3)dioxol-5-yl-4-pyridin-2-yl-1H-imidazol-2-yl)benzamide] results in decreased expression of ENTPD4 mRNA (PMID 27188386)
- [NOG protein co-treated with Valproic Acid co-treated with the compound co-treated with 4-(5-benzo(1,3)dioxol-5-yl-4-pyridin-2-yl-1H-imidazol-2-yl)benzamide] results in decreased expression of ENTPD4 mRNA (PMID 27188386)
- [NOG protein co-treated with Phenylmercuric Acetate co-treated with the compound co-treated with 4-(5-benzo(1,3)dioxol-5-yl-4-pyridin-2-yl-1H-imidazol-2-yl)benzamide] results in increased expression of ENTREP1 mRNA (PMID 27188386)
- [NOG protein co-treated with trichostatin A co-treated with the compound co-treated with 4-(5-benzo(1,3)dioxol-5-yl-4-pyridin-2-yl-1H-imidazol-2-yl)benzamide] results in decreased expression of ENY2 mRNA (PMID 27188386)
- [NOG protein co-treated with entinostat co-treated with the compound co-treated with 4-(5-benzo(1,3)dioxol-5-yl-4-pyridin-2-yl-1H-imidazol-2-yl)benzamide] results in increased expression of EOGT mRNA (PMID 27188386)
- [NOG protein co-treated with mercuric bromide co-treated with the compound co-treated with 4-(5-benzo(1,3)dioxol-5-yl-4-pyridin-2-yl-1H-imidazol-2-yl)benzamide] results in increased expression of EOGT mRNA (PMID 27188386)
- [NOG protein co-treated with Panobinostat co-treated with the compound co-treated with 4-(5-benzo(1,3)dioxol-5-yl-4-pyridin-2-yl-1H-imidazol-2-yl)benzamide] results in increased expression of EOGT mRNA (PMID 27188386)
- [NOG protein co-treated with Phenylmercuric Acetate co-treated with the compound co-treated with 4-(5-benzo(1,3)dioxol-5-yl-4-pyridin-2-yl-1H-imidazol-2-yl)benzamide] results in increased expression of EOGT mRNA (PMID 27188386)
- [NOG protein co-treated with trichostatin A co-treated with the compound co-treated with 4-(5-benzo(1,3)dioxol-5-yl-4-pyridin-2-yl-1H-imidazol-2-yl)benzamide] results in increased expression of EOGT mRNA (PMID 27188386)
- [NOG protein co-treated with Valproic Acid co-treated with the compound co-treated with 4-(5-benzo(1,3)dioxol-5-yl-4-pyridin-2-yl-1H-imidazol-2-yl)benzamide] results in increased expression of EOGT mRNA (PMID 27188386)
- [NOG protein co-treated with Vorinostat co-treated with the compound co-treated with 4-(5-benzo(1,3)dioxol-5-yl-4-pyridin-2-yl-1H-imidazol-2-yl)benzamide] results in increased expression of EOGT mRNA (PMID 27188386)
- [NOG protein co-treated with Valproic Acid co-treated with the compound co-treated with 4-(5-benzo(1,3)dioxol-5-yl-4-pyridin-2-yl-1H-imidazol-2-yl)benzamide] results in increased expression of EOLA1 mRNA (PMID 27188386)
- [NOG protein co-treated with belinostat co-treated with the compound co-treated with 4-(5-benzo(1,3)dioxol-5-yl-4-pyridin-2-yl-1H-imidazol-2-yl)benzamide] results in decreased expression of EOLA2-DT mRNA (PMID 27188386)
- [NOG protein co-treated with entinostat co-treated with the compound co-treated with 4-(5-benzo(1,3)dioxol-5-yl-4-pyridin-2-yl-1H-imidazol-2-yl)benzamide] results in decreased expression of EOLA2-DT mRNA (PMID 27188386)
- [NOG protein co-treated with Valproic Acid co-treated with the compound co-treated with 4-(5-benzo(1,3)dioxol-5-yl-4-pyridin-2-yl-1H-imidazol-2-yl)benzamide] results in decreased expression of EOLA2-DT mRNA (PMID 27188386)
- [NOG protein co-treated with Phenylmercuric Acetate co-treated with the compound co-treated with 4-(5-benzo(1,3)dioxol-5-yl-4-pyridin-2-yl-1H-imidazol-2-yl)benzamide] results in increased expression of EOMES mRNA (PMID 27188386)
- [NOG protein co-treated with mercuric bromide co-treated with the compound co-treated with 4-(5-benzo(1,3)dioxol-5-yl-4-pyridin-2-yl-1H-imidazol-2-yl)benzamide] results in increased expression of EPAS1 mRNA (PMID 27188386)
- [NOG protein co-treated with Panobinostat co-treated with the compound co-treated with 4-(5-benzo(1,3)dioxol-5-yl-4-pyridin-2-yl-1H-imidazol-2-yl)benzamide] results in increased expression of EPAS1 mRNA (PMID 27188386)
- [NOG protein co-treated with Phenylmercuric Acetate co-treated with the compound co-treated with 4-(5-benzo(1,3)dioxol-5-yl-4-pyridin-2-yl-1H-imidazol-2-yl)benzamide] results in increased expression of EPAS1 mRNA (PMID 27188386)
- [NOG protein co-treated with trichostatin A co-treated with the compound co-treated with 4-(5-benzo(1,3)dioxol-5-yl-4-pyridin-2-yl-1H-imidazol-2-yl)benzamide] results in increased expression of EPAS1 mRNA (PMID 27188386)
- [NOG protein co-treated with Valproic Acid co-treated with the compound co-treated with 4-(5-benzo(1,3)dioxol-5-yl-4-pyridin-2-yl-1H-imidazol-2-yl)benzamide] results in increased expression of EPAS1 mRNA (PMID 27188386)
- [NOG protein co-treated with Phenylmercuric Acetate co-treated with the compound co-treated with 4-(5-benzo(1,3)dioxol-5-yl-4-pyridin-2-yl-1H-imidazol-2-yl)benzamide] results in decreased expression of EPB41L1 mRNA (PMID 27188386)
- [NOG protein co-treated with trichostatin A co-treated with the compound co-treated with 4-(5-benzo(1,3)dioxol-5-yl-4-pyridin-2-yl-1H-imidazol-2-yl)benzamide] results in increased expression of EPB41L2 mRNA (PMID 27188386)
- [NOG protein co-treated with belinostat co-treated with the compound co-treated with 4-(5-benzo(1,3)dioxol-5-yl-4-pyridin-2-yl-1H-imidazol-2-yl)benzamide] results in increased expression of EPB41L3 mRNA (PMID 27188386)
- [NOG protein co-treated with entinostat co-treated with the compound co-treated with 4-(5-benzo(1,3)dioxol-5-yl-4-pyridin-2-yl-1H-imidazol-2-yl)benzamide] results in increased expression of EPB41L3 mRNA (PMID 27188386)
- [NOG protein co-treated with mercuric bromide co-treated with the compound co-treated with 4-(5-benzo(1,3)dioxol-5-yl-4-pyridin-2-yl-1H-imidazol-2-yl)benzamide] results in increased expression of EPB41L3 mRNA (PMID 27188386)
- [NOG protein co-treated with Panobinostat co-treated with the compound co-treated with 4-(5-benzo(1,3)dioxol-5-yl-4-pyridin-2-yl-1H-imidazol-2-yl)benzamide] results in increased expression of EPB41L3 mRNA (PMID 27188386)
- [NOG protein co-treated with Phenylmercuric Acetate co-treated with the compound co-treated with 4-(5-benzo(1,3)dioxol-5-yl-4-pyridin-2-yl-1H-imidazol-2-yl)benzamide] results in increased expression of EPB41L3 mRNA (PMID 27188386)
- [NOG protein co-treated with trichostatin A co-treated with the compound co-treated with 4-(5-benzo(1,3)dioxol-5-yl-4-pyridin-2-yl-1H-imidazol-2-yl)benzamide] results in increased expression of EPB41L3 mRNA (PMID 27188386)
- [NOG protein co-treated with Valproic Acid co-treated with the compound co-treated with 4-(5-benzo(1,3)dioxol-5-yl-4-pyridin-2-yl-1H-imidazol-2-yl)benzamide] results in increased expression of EPB41L3 mRNA (PMID 27188386)
- [NOG protein co-treated with entinostat co-treated with the compound co-treated with 4-(5-benzo(1,3)dioxol-5-yl-4-pyridin-2-yl-1H-imidazol-2-yl)benzamide] results in increased expression of EPB41L4B mRNA (PMID 27188386)
- [NOG protein co-treated with Valproic Acid co-treated with the compound co-treated with 4-(5-benzo(1,3)dioxol-5-yl-4-pyridin-2-yl-1H-imidazol-2-yl)benzamide] results in increased expression of EPB41L4B mRNA (PMID 27188386)
- [NOG protein co-treated with entinostat co-treated with the compound co-treated with 4-(5-benzo(1,3)dioxol-5-yl-4-pyridin-2-yl-1H-imidazol-2-yl)benzamide] results in increased expression of EPB41L5 mRNA (PMID 27188386)
- [NOG protein co-treated with mercuric bromide co-treated with the compound co-treated with 4-(5-benzo(1,3)dioxol-5-yl-4-pyridin-2-yl-1H-imidazol-2-yl)benzamide] results in increased expression of EPB41L5 mRNA (PMID 27188386)
- [NOG protein co-treated with Panobinostat co-treated with the compound co-treated with 4-(5-benzo(1,3)dioxol-5-yl-4-pyridin-2-yl-1H-imidazol-2-yl)benzamide] results in increased expression of EPB41L5 mRNA (PMID 27188386)
- [NOG protein co-treated with Phenylmercuric Acetate co-treated with the compound co-treated with 4-(5-benzo(1,3)dioxol-5-yl-4-pyridin-2-yl-1H-imidazol-2-yl)benzamide] results in decreased expression of EPB41L5 mRNA (PMID 27188386)
- [NOG protein co-treated with Phenylmercuric Acetate co-treated with the compound co-treated with 4-(5-benzo(1,3)dioxol-5-yl-4-pyridin-2-yl-1H-imidazol-2-yl)benzamide] results in increased expression of EPB41L5 mRNA (PMID 27188386)
- [NOG protein co-treated with trichostatin A co-treated with the compound co-treated with 4-(5-benzo(1,3)dioxol-5-yl-4-pyridin-2-yl-1H-imidazol-2-yl)benzamide] results in decreased expression of EPB41L5 mRNA (PMID 27188386)
- [NOG protein co-treated with trichostatin A co-treated with the compound co-treated with 4-(5-benzo(1,3)dioxol-5-yl-4-pyridin-2-yl-1H-imidazol-2-yl)benzamide] results in increased expression of EPB41L5 mRNA (PMID 27188386)
- [NOG protein co-treated with Valproic Acid co-treated with the compound co-treated with 4-(5-benzo(1,3)dioxol-5-yl-4-pyridin-2-yl-1H-imidazol-2-yl)benzamide] results in decreased expression of EPB41L5 mRNA (PMID 27188386)
- [NOG protein co-treated with Valproic Acid co-treated with the compound co-treated with 4-(5-benzo(1,3)dioxol-5-yl-4-pyridin-2-yl-1H-imidazol-2-yl)benzamide] results in increased expression of EPB41L5 mRNA (PMID 27188386)
- [NOG protein co-treated with Vorinostat co-treated with the compound co-treated with 4-(5-benzo(1,3)dioxol-5-yl-4-pyridin-2-yl-1H-imidazol-2-yl)benzamide] results in increased expression of EPB41L5 mRNA (PMID 27188386)
- [NOG protein co-treated with trichostatin A co-treated with the compound co-treated with 4-(5-benzo(1,3)dioxol-5-yl-4-pyridin-2-yl-1H-imidazol-2-yl)benzamide] results in decreased expression of EPC2 mRNA (PMID 27188386)
- [NOG protein co-treated with entinostat co-treated with the compound co-treated with 4-(5-benzo(1,3)dioxol-5-yl-4-pyridin-2-yl-1H-imidazol-2-yl)benzamide] results in increased expression of EPCAM mRNA (PMID 27188386)
- [NOG protein co-treated with mercuric bromide co-treated with the compound co-treated with 4-(5-benzo(1,3)dioxol-5-yl-4-pyridin-2-yl-1H-imidazol-2-yl)benzamide] results in increased expression of EPCAM mRNA (PMID 27188386)
- [NOG protein co-treated with methylmercuric chloride co-treated with the compound co-treated with 4-(5-benzo(1,3)dioxol-5-yl-4-pyridin-2-yl-1H-imidazol-2-yl)benzamide] results in increased expression of EPCAM mRNA (PMID 27188386)
- [NOG protein co-treated with Panobinostat co-treated with the compound co-treated with 4-(5-benzo(1,3)dioxol-5-yl-4-pyridin-2-yl-1H-imidazol-2-yl)benzamide] results in increased expression of EPCAM mRNA (PMID 27188386)
- [NOG protein co-treated with p-Chloromercuribenzoic Acid co-treated with the compound co-treated with 4-(5-benzo(1,3)dioxol-5-yl-4-pyridin-2-yl-1H-imidazol-2-yl)benzamide] results in increased expression of EPCAM mRNA (PMID 27188386)
- [NOG protein co-treated with Phenylmercuric Acetate co-treated with the compound co-treated with 4-(5-benzo(1,3)dioxol-5-yl-4-pyridin-2-yl-1H-imidazol-2-yl)benzamide] results in increased expression of EPCAM mRNA (PMID 27188386)
- [NOG protein co-treated with trichostatin A co-treated with the compound co-treated with 4-(5-benzo(1,3)dioxol-5-yl-4-pyridin-2-yl-1H-imidazol-2-yl)benzamide] results in increased expression of EPCAM mRNA (PMID 27188386)
- [NOG protein co-treated with Valproic Acid co-treated with the compound co-treated with 4-(5-benzo(1,3)dioxol-5-yl-4-pyridin-2-yl-1H-imidazol-2-yl)benzamide] results in increased expression of EPCAM mRNA (PMID 27188386)
- [NOG protein co-treated with Vorinostat co-treated with the compound co-treated with 4-(5-benzo(1,3)dioxol-5-yl-4-pyridin-2-yl-1H-imidazol-2-yl)benzamide] results in increased expression of EPCAM mRNA (PMID 27188386)
- [NOG protein co-treated with mercuric bromide co-treated with the compound co-treated with 4-(5-benzo(1,3)dioxol-5-yl-4-pyridin-2-yl-1H-imidazol-2-yl)benzamide] results in increased expression of EPDR1 mRNA (PMID 27188386)
- [NOG protein co-treated with p-Chloromercuribenzoic Acid co-treated with the compound co-treated with 4-(5-benzo(1,3)dioxol-5-yl-4-pyridin-2-yl-1H-imidazol-2-yl)benzamide] results in increased expression of EPDR1 mRNA (PMID 27188386)
- [NOG protein co-treated with Phenylmercuric Acetate co-treated with the compound co-treated with 4-(5-benzo(1,3)dioxol-5-yl-4-pyridin-2-yl-1H-imidazol-2-yl)benzamide] results in increased expression of EPDR1 mRNA (PMID 27188386)
- [NOG protein co-treated with Valproic Acid co-treated with the compound co-treated with 4-(5-benzo(1,3)dioxol-5-yl-4-pyridin-2-yl-1H-imidazol-2-yl)benzamide] results in increased expression of EPDR1 mRNA (PMID 27188386)
- [NOG protein co-treated with belinostat co-treated with the compound co-treated with 4-(5-benzo(1,3)dioxol-5-yl-4-pyridin-2-yl-1H-imidazol-2-yl)benzamide] results in increased expression of EPHA1 mRNA (PMID 27188386)
- [NOG protein co-treated with entinostat co-treated with the compound co-treated with 4-(5-benzo(1,3)dioxol-5-yl-4-pyridin-2-yl-1H-imidazol-2-yl)benzamide] results in increased expression of EPHA1 mRNA (PMID 27188386)
- [NOG protein co-treated with Panobinostat co-treated with the compound co-treated with 4-(5-benzo(1,3)dioxol-5-yl-4-pyridin-2-yl-1H-imidazol-2-yl)benzamide] results in increased expression of EPHA1 mRNA (PMID 27188386)
- [NOG protein co-treated with Valproic Acid co-treated with the compound co-treated with 4-(5-benzo(1,3)dioxol-5-yl-4-pyridin-2-yl-1H-imidazol-2-yl)benzamide] results in increased expression of EPHA1 mRNA (PMID 27188386)
- [NOG protein co-treated with mercuric bromide co-treated with the compound co-treated with 4-(5-benzo(1,3)dioxol-5-yl-4-pyridin-2-yl-1H-imidazol-2-yl)benzamide] results in increased expression of EPHA2 mRNA (PMID 27188386)
- [NOG protein co-treated with methylmercuric chloride co-treated with the compound co-treated with 4-(5-benzo(1,3)dioxol-5-yl-4-pyridin-2-yl-1H-imidazol-2-yl)benzamide] results in increased expression of EPHA2 mRNA (PMID 27188386)
- [NOG protein co-treated with p-Chloromercuribenzoic Acid co-treated with the compound co-treated with 4-(5-benzo(1,3)dioxol-5-yl-4-pyridin-2-yl-1H-imidazol-2-yl)benzamide] results in increased expression of EPHA2 mRNA (PMID 27188386)
- [NOG protein co-treated with Phenylmercuric Acetate co-treated with the compound co-treated with 4-(5-benzo(1,3)dioxol-5-yl-4-pyridin-2-yl-1H-imidazol-2-yl)benzamide] results in increased expression of EPHA2 mRNA (PMID 27188386)
- [NOG protein co-treated with Panobinostat co-treated with the compound co-treated with 4-(5-benzo(1,3)dioxol-5-yl-4-pyridin-2-yl-1H-imidazol-2-yl)benzamide] results in increased expression of EPHA3 mRNA (PMID 27188386)
- [NOG protein co-treated with Phenylmercuric Acetate co-treated with the compound co-treated with 4-(5-benzo(1,3)dioxol-5-yl-4-pyridin-2-yl-1H-imidazol-2-yl)benzamide] results in increased expression of EPHA3 mRNA (PMID 27188386)
- [NOG protein co-treated with trichostatin A co-treated with the compound co-treated with 4-(5-benzo(1,3)dioxol-5-yl-4-pyridin-2-yl-1H-imidazol-2-yl)benzamide] results in decreased expression of EPHA3 mRNA (PMID 27188386)
- [NOG protein co-treated with entinostat co-treated with the compound co-treated with 4-(5-benzo(1,3)dioxol-5-yl-4-pyridin-2-yl-1H-imidazol-2-yl)benzamide] results in decreased expression of EPHA4 mRNA (PMID 27188386)
- [NOG protein co-treated with Panobinostat co-treated with the compound co-treated with 4-(5-benzo(1,3)dioxol-5-yl-4-pyridin-2-yl-1H-imidazol-2-yl)benzamide] results in decreased expression of EPHA4 mRNA (PMID 27188386)
- [NOG protein co-treated with Phenylmercuric Acetate co-treated with the compound co-treated with 4-(5-benzo(1,3)dioxol-5-yl-4-pyridin-2-yl-1H-imidazol-2-yl)benzamide] results in decreased expression of EPHA4 mRNA (PMID 27188386)
- [NOG protein co-treated with trichostatin A co-treated with the compound co-treated with 4-(5-benzo(1,3)dioxol-5-yl-4-pyridin-2-yl-1H-imidazol-2-yl)benzamide] results in decreased expression of EPHA4 mRNA (PMID 27188386)
- [NOG protein co-treated with Valproic Acid co-treated with the compound co-treated with 4-(5-benzo(1,3)dioxol-5-yl-4-pyridin-2-yl-1H-imidazol-2-yl)benzamide] results in decreased expression of EPHA4 mRNA (PMID 27188386)
- [NOG protein co-treated with Vorinostat co-treated with the compound co-treated with 4-(5-benzo(1,3)dioxol-5-yl-4-pyridin-2-yl-1H-imidazol-2-yl)benzamide] results in decreased expression of EPHA4 mRNA (PMID 27188386)
- [NOG protein co-treated with Valproic Acid co-treated with the compound co-treated with 4-(5-benzo(1,3)dioxol-5-yl-4-pyridin-2-yl-1H-imidazol-2-yl)benzamide] results in increased expression of EPHA6 mRNA (PMID 27188386)
- [NOG protein co-treated with entinostat co-treated with the compound co-treated with 4-(5-benzo(1,3)dioxol-5-yl-4-pyridin-2-yl-1H-imidazol-2-yl)benzamide] results in increased expression of EPHA7 mRNA (PMID 27188386)
- [NOG protein co-treated with Panobinostat co-treated with the compound co-treated with 4-(5-benzo(1,3)dioxol-5-yl-4-pyridin-2-yl-1H-imidazol-2-yl)benzamide] results in increased expression of EPHA7 mRNA (PMID 27188386)
- [NOG protein co-treated with trichostatin A co-treated with the compound co-treated with 4-(5-benzo(1,3)dioxol-5-yl-4-pyridin-2-yl-1H-imidazol-2-yl)benzamide] results in decreased expression of EPHA7 mRNA (PMID 27188386)
- [NOG protein co-treated with Valproic Acid co-treated with the compound co-treated with 4-(5-benzo(1,3)dioxol-5-yl-4-pyridin-2-yl-1H-imidazol-2-yl)benzamide] results in decreased expression of EPHA7 mRNA (PMID 27188386)
- [NOG protein co-treated with entinostat co-treated with the compound co-treated with 4-(5-benzo(1,3)dioxol-5-yl-4-pyridin-2-yl-1H-imidazol-2-yl)benzamide] results in increased expression of EPHA8 mRNA (PMID 27188386)
- [NOG protein co-treated with mercuric bromide co-treated with the compound co-treated with 4-(5-benzo(1,3)dioxol-5-yl-4-pyridin-2-yl-1H-imidazol-2-yl)benzamide] results in decreased expression of EPHB1 mRNA (PMID 27188386)
- [NOG protein co-treated with p-Chloromercuribenzoic Acid co-treated with the compound co-treated with 4-(5-benzo(1,3)dioxol-5-yl-4-pyridin-2-yl-1H-imidazol-2-yl)benzamide] results in decreased expression of EPHB1 mRNA (PMID 27188386)
- [NOG protein co-treated with Phenylmercuric Acetate co-treated with the compound co-treated with 4-(5-benzo(1,3)dioxol-5-yl-4-pyridin-2-yl-1H-imidazol-2-yl)benzamide] results in decreased expression of EPHB1 mRNA (PMID 27188386)
- [NOG protein co-treated with Valproic Acid co-treated with the compound co-treated with 4-(5-benzo(1,3)dioxol-5-yl-4-pyridin-2-yl-1H-imidazol-2-yl)benzamide] results in increased expression of EPHB1 mRNA (PMID 27188386)
- [NOG protein co-treated with belinostat co-treated with the compound co-treated with 4-(5-benzo(1,3)dioxol-5-yl-4-pyridin-2-yl-1H-imidazol-2-yl)benzamide] results in decreased expression of EPHB2 mRNA (PMID 27188386)
- [NOG protein co-treated with mercuric bromide co-treated with the compound co-treated with 4-(5-benzo(1,3)dioxol-5-yl-4-pyridin-2-yl-1H-imidazol-2-yl)benzamide] results in decreased expression of EPHB2 mRNA (PMID 27188386)
- [NOG protein co-treated with Panobinostat co-treated with the compound co-treated with 4-(5-benzo(1,3)dioxol-5-yl-4-pyridin-2-yl-1H-imidazol-2-yl)benzamide] results in decreased expression of EPHB2 mRNA (PMID 27188386)
- [NOG protein co-treated with p-Chloromercuribenzoic Acid co-treated with the compound co-treated with 4-(5-benzo(1,3)dioxol-5-yl-4-pyridin-2-yl-1H-imidazol-2-yl)benzamide] results in decreased expression of EPHB2 mRNA (PMID 27188386)
- [NOG protein co-treated with Phenylmercuric Acetate co-treated with the compound co-treated with 4-(5-benzo(1,3)dioxol-5-yl-4-pyridin-2-yl-1H-imidazol-2-yl)benzamide] results in decreased expression of EPHB2 mRNA (PMID 27188386)
- [NOG protein co-treated with trichostatin A co-treated with the compound co-treated with 4-(5-benzo(1,3)dioxol-5-yl-4-pyridin-2-yl-1H-imidazol-2-yl)benzamide] results in decreased expression of EPHB2 mRNA (PMID 27188386)
- [NOG protein co-treated with Valproic Acid co-treated with the compound co-treated with 4-(5-benzo(1,3)dioxol-5-yl-4-pyridin-2-yl-1H-imidazol-2-yl)benzamide] results in decreased expression of EPHB2 mRNA (PMID 27188386)
- [NOG protein co-treated with Vorinostat co-treated with the compound co-treated with 4-(5-benzo(1,3)dioxol-5-yl-4-pyridin-2-yl-1H-imidazol-2-yl)benzamide] results in decreased expression of EPHB2 mRNA (PMID 27188386)
- [NOG protein co-treated with Valproic Acid co-treated with the compound co-treated with 4-(5-benzo(1,3)dioxol-5-yl-4-pyridin-2-yl-1H-imidazol-2-yl)benzamide] results in increased expression of EPHB3 mRNA (PMID 27188386)
- [NOG protein co-treated with Phenylmercuric Acetate co-treated with the compound co-treated with 4-(5-benzo(1,3)dioxol-5-yl-4-pyridin-2-yl-1H-imidazol-2-yl)benzamide] results in increased expression of EPHX1 mRNA (PMID 27188386)
- [NOG protein co-treated with p-Chloromercuribenzoic Acid co-treated with the compound co-treated with 4-(5-benzo(1,3)dioxol-5-yl-4-pyridin-2-yl-1H-imidazol-2-yl)benzamide] results in decreased expression of EPHX2 mRNA (PMID 27188386)
- [NOG protein co-treated with Phenylmercuric Acetate co-treated with the compound co-treated with 4-(5-benzo(1,3)dioxol-5-yl-4-pyridin-2-yl-1H-imidazol-2-yl)benzamide] results in decreased expression of EPHX2 mRNA (PMID 27188386)
- [NOG protein co-treated with entinostat co-treated with the compound co-treated with 4-(5-benzo(1,3)dioxol-5-yl-4-pyridin-2-yl-1H-imidazol-2-yl)benzamide] results in increased expression of EPHX3 mRNA (PMID 27188386)
- [NOG protein co-treated with Phenylmercuric Acetate co-treated with the compound co-treated with 4-(5-benzo(1,3)dioxol-5-yl-4-pyridin-2-yl-1H-imidazol-2-yl)benzamide] results in decreased expression of EPHX3 mRNA (PMID 27188386)
- [NOG protein co-treated with Valproic Acid co-treated with the compound co-treated with 4-(5-benzo(1,3)dioxol-5-yl-4-pyridin-2-yl-1H-imidazol-2-yl)benzamide] results in increased expression of EPHX3 mRNA (PMID 27188386)
- [NOG protein co-treated with Valproic Acid co-treated with the compound co-treated with 4-(5-benzo(1,3)dioxol-5-yl-4-pyridin-2-yl-1H-imidazol-2-yl)benzamide] results in decreased expression of EPM2AIP1 mRNA (PMID 27188386)
- [NOG protein co-treated with mercuric bromide co-treated with the compound co-treated with 4-(5-benzo(1,3)dioxol-5-yl-4-pyridin-2-yl-1H-imidazol-2-yl)benzamide] results in increased expression of EPN3 mRNA (PMID 27188386)
- [NOG protein co-treated with Panobinostat co-treated with the compound co-treated with 4-(5-benzo(1,3)dioxol-5-yl-4-pyridin-2-yl-1H-imidazol-2-yl)benzamide] results in increased expression of EPN3 mRNA (PMID 27188386)
- [NOG protein co-treated with Phenylmercuric Acetate co-treated with the compound co-treated with 4-(5-benzo(1,3)dioxol-5-yl-4-pyridin-2-yl-1H-imidazol-2-yl)benzamide] results in increased expression of EPN3 mRNA (PMID 27188386)
- [NOG protein co-treated with Valproic Acid co-treated with the compound co-treated with 4-(5-benzo(1,3)dioxol-5-yl-4-pyridin-2-yl-1H-imidazol-2-yl)benzamide] results in increased expression of EPN3 mRNA (PMID 27188386)
- [NOG protein co-treated with trichostatin A co-treated with the compound co-treated with 4-(5-benzo(1,3)dioxol-5-yl-4-pyridin-2-yl-1H-imidazol-2-yl)benzamide] results in increased expression of EPOP mRNA (PMID 27188386)
- [NOG protein co-treated with Valproic Acid co-treated with the compound co-treated with 4-(5-benzo(1,3)dioxol-5-yl-4-pyridin-2-yl-1H-imidazol-2-yl)benzamide] results in increased expression of EPOP mRNA (PMID 27188386)
- [NOG protein co-treated with entinostat co-treated with the compound co-treated with 4-(5-benzo(1,3)dioxol-5-yl-4-pyridin-2-yl-1H-imidazol-2-yl)benzamide] results in increased expression of EPOR mRNA (PMID 27188386)
- [NOG protein co-treated with Valproic Acid co-treated with the compound co-treated with 4-(5-benzo(1,3)dioxol-5-yl-4-pyridin-2-yl-1H-imidazol-2-yl)benzamide] results in increased expression of EPOR mRNA (PMID 27188386)
- [NOG protein co-treated with trichostatin A co-treated with the compound co-treated with 4-(5-benzo(1,3)dioxol-5-yl-4-pyridin-2-yl-1H-imidazol-2-yl)benzamide] results in increased expression of EPPK1 mRNA (PMID 27188386)
- [NOG protein co-treated with entinostat co-treated with the compound co-treated with 4-(5-benzo(1,3)dioxol-5-yl-4-pyridin-2-yl-1H-imidazol-2-yl)benzamide] results in increased expression of EPS8L2 mRNA (PMID 27188386)
- [NOG protein co-treated with mercuric bromide co-treated with the compound co-treated with 4-(5-benzo(1,3)dioxol-5-yl-4-pyridin-2-yl-1H-imidazol-2-yl)benzamide] results in increased expression of EPS8L2 mRNA (PMID 27188386)
- [NOG protein co-treated with Panobinostat co-treated with the compound co-treated with 4-(5-benzo(1,3)dioxol-5-yl-4-pyridin-2-yl-1H-imidazol-2-yl)benzamide] results in increased expression of EPS8L2 mRNA (PMID 27188386)
- [NOG protein co-treated with Phenylmercuric Acetate co-treated with the compound co-treated with 4-(5-benzo(1,3)dioxol-5-yl-4-pyridin-2-yl-1H-imidazol-2-yl)benzamide] results in increased expression of EPS8L2 mRNA (PMID 27188386)
- [NOG protein co-treated with Valproic Acid co-treated with the compound co-treated with 4-(5-benzo(1,3)dioxol-5-yl-4-pyridin-2-yl-1H-imidazol-2-yl)benzamide] results in increased expression of EPS8L2 mRNA (PMID 27188386)
- [NOG protein co-treated with mercuric bromide co-treated with the compound co-treated with 4-(5-benzo(1,3)dioxol-5-yl-4-pyridin-2-yl-1H-imidazol-2-yl)benzamide] results in increased expression of EPSTI1 mRNA (PMID 27188386)
- [NOG protein co-treated with Panobinostat co-treated with the compound co-treated with 4-(5-benzo(1,3)dioxol-5-yl-4-pyridin-2-yl-1H-imidazol-2-yl)benzamide] results in increased expression of EPSTI1 mRNA (PMID 27188386)
- [NOG protein co-treated with Phenylmercuric Acetate co-treated with the compound co-treated with 4-(5-benzo(1,3)dioxol-5-yl-4-pyridin-2-yl-1H-imidazol-2-yl)benzamide] results in increased expression of EPSTI1 mRNA (PMID 27188386)
- [NOG protein co-treated with trichostatin A co-treated with the compound co-treated with 4-(5-benzo(1,3)dioxol-5-yl-4-pyridin-2-yl-1H-imidazol-2-yl)benzamide] results in increased expression of EPSTI1 mRNA (PMID 27188386)

Compound: dorsomorphin (MeSH C516138)
